Curated chemical-gene interactions, Comparative Toxicogenomics Database
Organism: Rattus norvegicus

The compound results in increased secretion of protein:
- Calca (PMID 17590514)

Interactions in context:
- Calcium affects the reaction [Capsaicin inhibits the reaction [the compound results in increased secretion of CALCA protein]] (PMID 17590514)
- Calcium affects the reaction [the compound inhibits the reaction [Capsaicin results in increased secretion of CALCA protein]] (PMID 17590514)
- Capsaicin inhibits the reaction [the compound results in increased secretion of CALCA protein] (PMID 17590514)
- the compound inhibits the reaction [Capsaicin results in increased secretion of CALCA protein] (PMID 17590514)
- the compound inhibits the reaction [the compound results in increased secretion of CALCA protein] (PMID 17590514)
- PPP3CA protein affects the reaction [the compound inhibits the reaction [Capsaicin results in increased secretion of CALCA protein]] (PMID 17590514)
- Calcium affects the reaction [Capsaicin inhibits the reaction [TRPA1 protein affects the susceptibility to the compound]] (PMID 17590514)
- the compound binds to and results in increased activity of TRPA1 protein (PMID 18550765)
- TRPA1 promotes the reaction [the compound results in increased abundance of Calcium] (PMID 18234885)
- Calcium affects the reaction [the compound inhibits the reaction [TRPV1 protein affects the susceptibility to Capsaicin]] (PMID 17590514)

Effects on cell and tissue processes:
- 4-(4-chlorophenyl)-3-methylbut-3-en-2-oxime inhibits the reaction [the compound results in increased blood circulation], in Meningeal Arteries (PMID 25724913)
- Acrolein promotes the reaction [the compound results in increased blood circulation], in Meningeal Arteries (PMID 25724913)
- the compound results in increased blood circulation, in Meningeal Arteries (PMID 25724913)

Compound: mustard oil (MeSH C027793)
